Kluyveromyces_marxianus-GEM: Glycerophospholipid metabolism
Organism: Kluyveromyces marxianus
37 reactions and 29 genes.

reaction | equation | compartment | EC | gene rule | PMID
r_0354: Phosphatidylcholine 2-acylhydrolase | 1-acylglycerophosphocholine + fatty acid ⇌ H2O + phosphatidylcholine | endoplasmic Reticulum | 3.1.1.4 | TGL4 | -
r_0355: sn-Glycerol-3-phosphate:NAD+ 2-oxidoreductase | dihydroxyacetone phosphate + H+ + NADH → glycerol 3-phosphate + NAD | cytoplasm | 1.1.1.8, 1.1.1.94 | GPD1 | -
r_0365: sn-Glycero-3-phosphoethanolamine glycerophosphohydrolase | H2O + sn-glycero-3-phosphoethanolamine ⇌ ethanolamine + glycerol 3-phosphate + H+ | cytoplasm | 3.1.4.2, 3.1.4.46 | GDE1 or PGC1 | -
r_0364: ATP:ethanolamine O-phosphotransferase | ATP + ethanolamine → ADP + H+ + O-phosphoethanolamine | cytoplasm | 2.7.1.82 | CKI1 | -
r_0371: CTP:ethanolamine-phosphate cytidylyltransferase | CTP + H+ + O-phosphoethanolamine → CDP-ethanolamine + diphosphate | cytoplasm | 2.7.7.14 | ECT1 | -
r_0376: CDPethanolamine:1,2-diacylglycerol ethanolaminephosphotransferase | 1,2-diacyl-sn-glycerol + CDP-ethanolamine → CMP + H+ + phosphatidylethanolamine | cytoplasm | 2.7.8.1 | CPT1 | -
r_0372: Phosphatidylethanolamine phosphatidohydrolase | H2O + phosphatidylethanolamine → ethanolamine + H+ + phosphatidate | cytoplasm | 3.1.4.4 | SPO14 | -
r_0366: CTP:phosphatidate cytidyltransferase | CTP + H+ + phosphatidate → CDP-diacylglycerol + diphosphate | cytoplasm | 2.7.7.41 | CDS1 | -
r_0389: 1,2-diacyl-sn-glycerol[c]+CTP[c]<=>CDP[c]+phosphatidate[c] | 1,2-diacyl-sn-glycerol + CTP ⇌ CDP + H+ + phosphatidate | cytoplasm | - | DGK1 | -
r_0375: S-Adenosyl-L-methionine:phosphatidylethanolamine N-methyltransferase | phosphatidylethanolamine + S-adenosyl-L-methionine → 2 H+ + phosphatidyl-N-methylethanolamine + S-adenosyl-L-homocysteine | cytoplasm | 2.1.1.17 | CHO2 or OPI3 | -
r_0381: S-Adenosyl-L-methionine:phosphatidyl-N-methylethanolamine N-methyltransferase | phosphatidyl-N-methylethanolamine + S-adenosyl-L-methionine → phosphatidyl-N-dimethylethanolamine + S-adenosyl-L-homocysteine | cytoplasm | 2.1.1.71 | OPI3 | -
r_0362: S-Adenosyl-L-methionine:phosphatidyl-N-dimethylethanolamine N-methyltransferase | phosphatidyl-N-dimethylethanolamine + S-adenosyl-L-methionine → phosphatidylcholine + S-adenosyl-L-homocysteine | cytoplasm | 2.1.1.71 | OPI3 | -
r_0353: Phosphatidylcholine 2-acylhydrolase | 1-acylglycerophosphocholine + fatty acid ⇌ H2O + phosphatidylcholine | cytoplasm | 3.1.1.4 | TGL4 | -
r_0360: Phosphatidylcholine phosphatidohydrolase | H2O + phosphatidylcholine → choline + 2 H+ + phosphatidate | cytoplasm | 3.1.4.4 | SPO14 | -
r_0358: ATP:choline phosphotransferase | ATP + choline → ADP + choline phosphate + H+ | cytoplasm | 2.7.1.32 | CKI1 | -
r_0369: CTP:choline-phosphate cytidylyltransferase | choline phosphate + CTP + 2 H+ → CDP-choline + diphosphate | cytoplasm | 2.7.7.15 | PCT1 | -
r_0363: CDP-choline:1,2-diacyl-sn-glycerol cholinephosphotransferase | 1,2-diacyl-sn-glycerol + CDP-choline → CMP + H+ + phosphatidylcholine | cytoplasm | 2.7.8.2 | CPT1 | -
r_0382: Acyl-CoA:1-acyl-sn-glycero-3-phosphoethanolamine O-acyltransferase | CoA + phosphatidylethanolamine → 1-acyl-sn-glycero-3-phosphoethanolamine + acyl-CoA | cytoplasm | 2.3.1.23 | ALE1 or TAZ1 | -
r_0357: Acyl-CoA:glycerone-phosphate O-acyltransferase | acyl-CoA + dihydroxyacetone phosphate → acylglycerone phosphate + CoA | cytoplasm | 2.3.1.42 | GPT2 or SCT1 | -
r_0378: acylglycerone phosphate[c]+H+[c]+NADPH[c]=>1-acyl-sn-glycerol 3-phosphate[c]+NADP(+)[c] | acylglycerone phosphate + H+ + NADPH → 1-acyl-sn-glycerol 3-phosphate + NADP(+) | cytoplasm | 1.1.1.101 | AYR1 | -
r_0361: Acyl-CoA:1-acyl-sn-glycero-3-phosphocholine O-acyltransferase | 1-acylglycerophosphocholine + acyl-CoA → CoA + phosphatidylcholine | cytoplasm | 2.3.1.23 | ALE1 or TAZ1 | -
r_0384: acyl-CoA:1-acyl-sn-glycero-3-phosphoinositol O-acyltransferase | 1-acylglycerophosphoinositol + acyl-CoA ⇌ 1-phosphatidyl-1D-myo-inositol + CoA | cytoplasm | 2.3.1.- | ALE1 or TAZ1 | -
r_0385: acyl-CoA[c]+monolysocardiolipin[c]<=>cardiolipin[c]+coenzyme A[c] | acyl-CoA + monolysocardiolipin ⇌ cardiolipin + CoA | cytoplasm | 2.3.1.- | ALE1 or TAZ1 | -
r_0379: 1-Acyl-sn-glycero-3-phosphoethanolamine aldehydohydrolase | 1-acyl-sn-glycero-3-phosphoethanolamine + H2O → fatty acid + sn-glycero-3-phosphoethanolamine | cytoplasm | 3.1.1.5 | NTE1 or PLB or SPO1 | -
r_0356: sn-Glycerol-3-phosphate:(acceptor) 2-oxidoreductase | dihydroxyacetone phosphate + FADH2 → FAD + glycerol 3-phosphate + H+ | cytoplasm | 1.1.5.3 | GUT2 | -
r_0367: CTP:phosphatidate cytidyltransferase | CTP + H+ + phosphatidate → CDP-diacylglycerol + diphosphate | mitochondrion | 2.7.7.41 | CDS1 | -
r_0368: CDP-diacylglycerol:sn-glycerol-3-phosphate 3-phosphatidyltransferase | CDP-diacylglycerol + glycerol 3-phosphate → CMP + H+ + phosphatidylglycerophosphate | mitochondrion | 2.7.8.5 | PGS1 | -
r_0370: Phosphatidylglycerophosphate phosphohydrolase | H2O + phosphatidylglycerophosphate → phosphate + phosphatidylglycerol | mitochondrion | 3.1.3.27 | GEP4 | -
r_0383: 2 phosphatidylglycerol[m]<=>cardiolipin[m]+glycerol[m] | 2 phosphatidylglycerol ⇌ cardiolipin + glycerol | mitochondrion | 2.7.8.- | CRD1 | -
r_0386: cardiolipin acylhydrolase | cardiolipin + H2O ⇌ fatty acid + monolysocardiolipin | mitochondrion | 3.1.1.- | CLD1 | -
r_0373: Phsophatidyl-L-serine carboxy-lyase | phosphatidyl-L-serine → CO2 + phosphatidylethanolamine | cytoplasm | 4.1.1.65 | PSD1 or PSD2 | -
r_0374: Phsophatidyl-L-serine carboxy-lyase | phosphatidyl-L-serine → CO2 + phosphatidylethanolamine | mitochondrion | 4.1.1.65 | PSD1 or PSD2 | -
r_0377: 1-Acyl-sn-glycero-3-phosphocholine acylhydrolase | 1-acylglycerophosphocholine + H2O → fatty acid + sn-glycero-3-phosphocholine | cytoplasm | 3.1.1.5 | NTE1 or PLB or SPO1 | -
r_0359: sn-Glycero-3-phosphocholine glycerophosphohydrolase | H2O + sn-glycero-3-phosphocholine → choline + glycerol 3-phosphate + 2 H+ | cytoplasm | 3.1.4.2, 3.1.4.46 | GDE1 or PGC1 | -
r_0380: L-2-Lysophosphatidylethanolamine aldehydohydrolase | 2-acyl-sn-glycero-3-phosphoethanolamine + H2O → fatty acid + sn-glycero-3-phosphoethanolamine | cytoplasm | 3.1.1.5 | NTE1 or PLB or SPO1 | -
r_0387: S-adenosyl-L-methionine:1,2-diacyl-sn-glycerol 3-amino-3-carboxypropyltransferase | 1,2-diacyl-sn-glycerol + S-adenosyl-L-methionine → 5-S-methyl-5-thioadenosine + diacylglycerylhomoserine + 2 H+ | cytoplasm | - | KLMA_40266 | -
r_0388: S-adenosylmethionine:diacylglycerylhomoserine N-methyltransferase (diacylglyceryl-N,N,N-trimethylhomoserine-forming) | diacylglycerylhomoserine + 3 S-adenosyl-L-methionine → diacylglyceryl-N,N,N-trimethylhomoserine + 3 H+ + 3 S-adenosyl-L-homocysteine | cytoplasm | - | KLMA_40266 | -